Relations of Homo sapiens MIR3151 in Comparative Toxicogenomics Database, through Pathway Commons

MIR3151 is affected by decabromodiphenyl ether [PMID 34166751]; sodium arsenite [PMID 29207610].